Pathway figure: Nucleoprotein complexes associated with mammalian and A
Paper: Telomere- and Telomerase-Associated Proteins and Their Functions in the Plant Cell. Petra Procházková Schrumpfová, et al. Front Plant Sci. 2016;7:851. PMC4924339, FIGURE 2
Text mining of the figure suggests these Homo sapiens genes: TERF1, ATR, TEN1, ATM, TPP1, STN1, CTC1, TERT, TINF2, DKC1, TERF2IP, XRCC5, POT1, XRCC6

Caption: Nucleoprotein complexes associated with mammalian and A. thaliana telomeres. (A) Mammalian shelterin proteins (TRF1/2, Rap1, TIN2, TPP, and Pot1) modulate access to the telomerase complex and the ATR/ATM dependent DNA damage response pathway. The CST complex (CTC1–STN1–TEN1) affects telomerase and DNA polymerase α recruitment to the chromosomal termini, and thus coordinates G-overhang extension by telomerase with fill-in synthesis of the complementary C-strand (blue dashed line; figure adopted from ). (B) Arabidopsis TRB1, 2 and 3 interact with the telomeric sequence due to the same Myb-like binding domain as mammalian TRF1/2 (; ; ). TRB proteins interact with TERT and Pot1b and when localized at chromosomal ends they are eligible to function as components of the plant shelterin complex, mainly at telomeres with a G-overhang (, ). An evolutionary conserved CST complex is suggested to coordinate the unique requirements for efficient replication of telomeric DNA in plants as well as in other organisms (). Blunt-ended telomeres are specifically recognized and protected by the KU70/80 heterodimer that directly interacts with TRP1, and by extension, with TERT (; ; ).
